A KEGG ortholog group

Functional classification
  KEGG Orthology (KO) > Not Included in Pathway or Brite > Unclassified: signaling and cellular processes > Signaling proteins

This ortholog is inactive C-alpha-formylglycine-generating enzyme 2.
KEGG ortholog K28081
Symbol: SUMF2

Genes in model organisms
  Homo sapiens (human): SUMF2
  Mus musculus (house mouse): Sumf2
  Rattus norvegicus (rat): Sumf2
  Danio rerio (zebrafish): sumf2

References
  Zito E et al. Sulphatase activities are regulated by the interaction of sulphatase-modifying factor 1 with SUMF2. EMBO Rep 6:655-60 (2005) PMID:15962010
  Cosma MP et al. The multiple sulfatase deficiency gene encodes an essential and limiting factor for the activity of sulfatases. Cell 113:445-56 (2003) PMID:12757706
